YCL021W-A (SGD:S000007549)
GO-CAM causal activity model. Organism: Saccharomyces cerevisiae S288C.

Annotated activities:
- YCL021W-A has no recorded molecular function [no data found: GO_REF:0000015]
- YCL021W-A has no recorded biological process [no data found: GO_REF:0000015]
Other statements:
- YCL021W-A (located in fungal-type vacuole) [high throughput direct assay: PMID 26928762]